Ortholog: L-glutamine:scyllo-inosose aminotransferase
KEGG ortholog K05957
Symbol: stsC
EC: 2.6.1.50

Reactions catalysed:
  L-Glutamine + 2,4,6/3,5-Pentahydroxycyclohexanone <=> 2-Oxoglutaramate + 1-Amino-1-deoxy-scyllo-inositol (R02781)

Pathways:
  Streptomycin biosynthesis (map00521)
  Biosynthesis of secondary metabolites (map01110)

Functional classification:
  KEGG Orthology (KO) > Brite Hierarchies > Protein families: metabolism > Amino acid related enzymes
  Enzymes > 2. Transferases > 2.6  Transferring nitrogenous groups > 2.6.1  Transaminases > 2.6.1.50  glutamine---scyllo-inositol transaminase
  Amino acid related enzymes > Aminotransferase (transaminase) > Others

Cross-references:
  GO: 0047310

References:
  Ahlert J et al. Identification of stsC, the gene encoding the L-glutamine:scyllo-inosose aminotransferase from streptomycin-producing Streptomycetes. Arch Microbiol 168:102-13 (1997) PMID:9238101
